Reaction: Glutaryl-ACP methyl ester + carboxyacetyl-[acyl-carrier protein] = 3-Ketopimeloyl-ACP methyl ester + CO2 + acyl carrier protein
Not balanced or not checked.

The same reaction in each source database:
- BiGG: Acyl carrier protein + CO2 CO2 + 3-Ketopimeloyl-ACP methyl ester = H+ + Malonyl-[acyl-carrier protein] + Glutaryl-ACP methyl ester

Names: Enoylglutaryl-ACP methyl ester C-acyltransferase decarboxylating

Source identifiers: BiGG KPIMD
MetaNetX MNXR159080
